# Estragole
KEGG compound C10452
Also called: 1-Methoxy-4-(2-propenyl)benzene; Methylchavicol

[Properties]
  Formula: C10H12O
  Exact mass: 148.0888
  Mol weight: 148.20

[Reactions]
  Chavicol + S-Adenosyl-L-methionine <=> Estragole + S-Adenosyl-L-homocysteine (R10251, EC 2.1.1.146)

[Pathways]
  Phenylpropanoid biosynthesis (map00940)
  Biosynthesis of secondary metabolites (map01110)

[Classification]
  Phytochemical compounds > Phenylpropanoids > Monolignols > Others

[Cross-references]
  CAS: 140-67-0
  PubChem: 12635
  ChEBI: 4867
  KNApSAcK: C00002740
  NIKKAJI: J5.794K
